NACC1 (nucleus accumbens associated 1)
Homo sapiens, CollecTRI

Content: signed transcription factor to target gene interactions collected from curated and text-mined resources

Targets with no sign in the literature, counted as activated by default (5):
- AAR2 (AAR2 splicing factor): ExTRI; PMID 14521994
- FOXQ1 (forkhead box Q1): ExTRI; PMID 24200849
- GADD45A (growth arrest and DNA damage inducible alpha): ExTRI; PMID 17804717
- GIP (gastric inhibitory polypeptide): ExTRI; PMID 17804717
- NACC1 (nucleus accumbens associated 1): ExTRI; PMID 17254023
